DMAC2: pathway-derived functional interactions
Reactome functional interaction network. Organism: Homo sapiens.

DMAC2 acts on [activation] ACAD9, COA1, ECSIT, MT-ND1, MT-ND2, MT-ND3, MT-ND4, MT-ND5, MT-ND6, NDUFA1, NDUFA10, NDUFA11, NDUFA13, NDUFA2, NDUFA3, NDUFA5, NDUFA6, NDUFA7, NDUFA8, NDUFA9, NDUFAB1, NDUFAF1, NDUFAF3, NDUFAF4, NDUFAF5, NDUFAF6, NDUFAF7, NDUFB1, NDUFB10, NDUFB11, NDUFB2, NDUFB3, NDUFB4, NDUFB5, NDUFB6, NDUFB7, NDUFB8, NDUFB9, NDUFC1, NDUFC2, NDUFS2, NDUFS3, NDUFS7, NDUFS8, TIMMDC1, TMEM126B, TMEM186.
DMAC2 is functionally linked, without direction, to [same reaction] DMAC1.